Reaction: Diphosphate + 1-(5'-Phosphoribosyl)-5-amino-4-imidazolecarboxamide <-> 5-Phospho-alpha-D-ribose 1-diphosphate + 5-Amino-4-imidazolecarboxyamide (SABIO-RK)